Organism: Mus musculus
Source: miRTarBase
Content: experimentally tested microRNA to target interactions; genes are those of the organism named

Weak evidence from HITS-CLIP, PMID 19536157 (2):
Pak6 E4f1

Weak evidence from HITS-CLIP, PMID 21258322 (13):
B3glct, Cd300lf, Chrna2, Dsg2, Faah, Fam81a, Hook3, Opa1, Ptgr2, Tgm3, Usp40, Vldlr, Zbtb26

Weak evidence from HITS-CLIP, PMID 23142080 (3):
Adamtsl1, Pkn2, Edaradd

Weak evidence from HITS-CLIP, PMID 23597149 (3):
Auts2, Rad54l2, Stx16

Weak evidence from HITS-CLIP, PMID 25083871 (2):
Cdc27, Pbx1

microRNA: mmu-miR-3067-5p
